Pathway figure: Canonical miRNA biosynthesis and post-transcriptional regulatory mechanisms
Paper: Multiple roles of MicroRNAs in melanoma: biomarkers for diagnosis, prognosis, and treatment prediction. Zicheng Huang, et al. Front Immunol. 2026 Apr 29;17(NA). PMC13168143, F1
Text mining of the figure suggests these Homo sapiens genes: ERVK-9, ERVK-11, ERVK-19, DROSHA, DGCR8, TARBP2, TARBP2P1, NCOA6, DICER1, FBXW7, SCPEP1, AGO1, AGO2

Caption: Schematic diagram of canonical miRNA biosynthesis and post-transcriptional regulatory mechanisms. This figure illustrates the canonical biogenesis pathway of miRNAs and their post-transcriptional regulation of target genes. In the nucleus, pri-miRNAs are processed into pre-miRNAs by the Drosha–DGCR8 microprocessor complex and then exported to the cytoplasm by Exportin-5. In the cytoplasm, pre-miRNAs are further cleaved by the Dicer–TRBP complex to generate miRNA duplexes. The guide strand is incorporated into the RISC with Ago proteins, whereas the passenger strand is degraded. Upon binding to target mRNA, the mature miRNA–RISC complex induces mRNA degradation or translational repression. miRNA, microRNA; pri-miRNA, primary microRNA; pre-miRNA, precursor microRNA; DGCR8, DiGeorge syndrome critical region 8; TRBP, TAR RNA-binding protein; Ago, Argonaute; RISC, RNA-induced silencing complex
